Possible Drosophila melanogaster genes, matched automatically to the figure's text: CarT, 5658205, pat, gm, brm, ra, InR, Kg, dan, Va, rai, her, kn, che

Caption: —Schematic representation of immune pathways expressed under parasitoid attack in G. pusilla at different time points after parasitoid attack: (A) 1 h, (B) 4 h, and (C) 12 h. Dashed-line circles correspond to proteins known to be in the pathway in Drosophila but which were not detected as being expressed in Galerucella. Upper half illustrates pathways associated with recognition and signaling pathways, whereas the lower half represents genes involved in hemopoiesis. Purple circles represent genes that were upregulated in the infected samples compared with noninfected ones, whereas green colors correspond to downregulated DEGs. Gene names are presented in (A).
Paper: Differential Expression of Immune Genes between Two Closely Related Beetle Species with Different Immunocompetence following Attack by Asecodes parviclava. Xuyue Yang, et al. Genome Biol Evol. 2020 May;12(5):522-534. PMC7211424, F3
Pathway figure: Differential Expression of Immune Genes between Two Closely Related Beetle Species with Different Immunocompetence following Attack by Asecodes parviclava
